# transaldolase / glucose-6-phosphate isomerase
KEGG ortholog K13810
Symbol: tal-pgi
EC: 2.2.1.2, 5.3.1.9

Reactions catalysed
  D-Glucose 6-phosphate <=> D-Fructose 6-phosphate (R00771)
  Sedoheptulose 7-phosphate + D-Glyceraldehyde 3-phosphate <=> D-Erythrose 4-phosphate + beta-D-Fructose 6-phosphate (R01827)
  alpha-D-Glucose 6-phosphate <=> beta-D-Glucose 6-phosphate (R02739)
  alpha-D-Glucose 6-phosphate <=> beta-D-Fructose 6-phosphate (R02740)
  beta-D-Glucose 6-phosphate <=> beta-D-Fructose 6-phosphate (R03321)
  Sedoheptulose 7-phosphate + D-Glyceraldehyde 3-phosphate <=> D-Erythrose 4-phosphate + D-Fructose 6-phosphate (R08575)
  alpha-D-Glucose 6-phosphate <=> D-Fructose 6-phosphate (R13199)

Pathways
  Glycolysis / Gluconeogenesis (map00010)
  Pentose phosphate pathway (map00030)
  Starch and sucrose metabolism (map00500)
  Amino sugar and nucleotide sugar metabolism (map00520)
  Carbon fixation in photosynthetic organisms (map00710)
  Metabolic pathways (map01100)
  Biosynthesis of secondary metabolites (map01110)
  Microbial metabolism in diverse environments (map01120)
  Carbon metabolism (map01200)
  Biosynthesis of amino acids (map01230)
  Biosynthesis of nucleotide sugars (map01250)

Modules
  Glycolysis (Embden-Meyerhof pathway), glucose => pyruvate (M00001)
  Pentose phosphate pathway (Pentose phosphate cycle) (M00004)
  Pentose phosphate pathway, non-oxidative phase, fructose-6P => ribose-5P (M00007)
  Reductive pentose phosphate cycle (Calvin cycle) (M00165)

Functional classification
  Enzymes > 2. Transferases > 2.2  Transferring aldehyde or ketonic groups > 2.2.1  Transketolases and transaldolases > 2.2.1.2  transaldolase
  Enzymes > 5. Isomerases > 5.3  Intramolecular oxidoreductases > 5.3.1  Interconverting aldoses and ketoses, and related compounds > 5.3.1.9  glucose-6-phosphate isomerase

Cross-references
  GO: 0004801 0004347

References
  Sugiyama M et al. Transaldolase/glucose-6-phosphate isomerase bifunctional enzyme and ribulokinase as factors to increase xylitol production from D-arabitol in Gluconobacter oxydans. Biosci Biotechnol Biochem 67:2524-32 (2003) doi:10.1271/bbb.67.2524
